# Follicular fluid
Organism: Homo sapiens
Source: UniProt tissue, tissue

Members (6):
- CCL2, CCL20, CCL5, CX3CL1, FST, PAEP